Pathway figure: Mechanical signaling and tissue growth
Paper: Mechanical Forces and Growth in Animal Tissues. Loïc LeGoff, et al. Cold Spring Harb Perspect Biol. 2016 Mar;8(3):a019232. PMC4772101, F2
Candidate Homo sapiens genes, from OCR of the figure and alias matching: CDH1, CTNNB1, SRF

Caption: Mechanical signaling and tissue growth. (A) Force generation and force transmission occur at apical adherens junctions (left) and basal focal adhesion sites (right). At apical junctions, the contractile actomyosin cortices of two neighboring cells are mechanically coupled via the E-cadherin adhesion complex. The adaptor complex, which links E-cadherin to the cortex, includes proteins, such as vinculin, which is mechanosensitive. At basal sites of adhesion, force balance between the contractile actomyosin and the ECM is sensed at sites of focal adhesion, which involves integrin dimers and associated proteins coupling to actin filaments. (B) Force sensation is then converted into a structural reorganization of the actin cytoskeleton, increased external force promoting polymerized actin. (C) The polymerized state of the actin cytoskeleton is then sensed by the transcription activators YAP/TAZ-Yki, a downstream component from the Hippo pathway– or myocardin-related transcription factor (MRTF)-A, a component of the serum response factor (SRF) pathway, which both shuttle to the nucleus to promote growth. (D) Mechanical signaling can also affect growth in the absence of cytoskeletal reorganization. Force sensation at focal adhesions leads to the phosphorylation of the focal adhesion kinase (FAK), which induces expression of cyclin D. The SRF pathway has also been proposed to sense the level of adhesion with the ECM in an actin-independent way, via Jun amino-terminal kinase (JNK) and p38. Also involved in this regulation and shown on the figure are the SRF cofactors (Sap and Net) at the SRF-binding consensus element (CArG).
